tris(2-carboxyethyl)phosphine
organism not stated, Comparative Toxicogenomics Database, MeSH C080938

Interactions in context:
- [tris(2-carboxyethyl)phosphine results in increased reduction of Botulinum Toxins, Type A] which results in increased cleavage of SNAP25 protein (PMID 30016653)
